The Complete Genome Sequence of ‘Candidatus Liberibacter solanacearum’, the Bacterium Associated with Potato Zebra Chip Disease
The Complete Genome Sequence of ‘Candidatus Liberibacter solanacearum’, the Bacterium Associated with Potato Zebra Chip Disease. Hong Lin, et al. PLoS One. 2011;6(4):e19135. PMC3084294, F5

The typical prokaryotic arginine biosynthesis pathway. The NAGK family of enzymes (COG0548) catalyze the second step in arginine biosynthesis and are known as ArgB in many bacteria , , , . In general, NAGKs come in two forms: hexameric arginine-sensitive enzymes and dimeric arginine-insensitive enzymes. The arginine-sensitive varieties of these enzymes typically function as a critical point of feedback inhibition for arginine biosynthesis , , .

Possible Homo sapiens genes, matched automatically to the figure's text: MFAP1, WDTC1
